Organism: Mus musculus
Source: miRTarBase
Content: experimentally tested microRNA to target interactions; genes are those of the organism named

Weak evidence from HITS-CLIP聽, PMID 24038734 (1):
- Gnl1 (guanine nucleotide binding protein-like 1)

microRNA: hsa-miR-196b-5p
